FOXS1 (forkhead box S1)
Signalling relations curated in SPIKE. Organism: Homo sapiens.

Interacts with: RBPMS (IP) [PMID 16189514, 16713569]